(2R)-2-hydroxy-2-methylbutanenitrile butan-2-one-lyase (cyanide forming)
KEGG reaction R09358

## Equation
(2R)-2-Hydroxy-2-methylbutanenitrile <=> Methyl ethyl ketone + Hydrogen cyanide

## Compounds
Hydrogen cyanide (C01326, CHN)
Methyl ethyl ketone (C02845, C4H8O)
(2R)-2-Hydroxy-2-methylbutanenitrile (C18796, C5H9NO)

## Substrate-product pairs
Methyl ethyl ketone / (2R)-2-Hydroxy-2-methylbutanenitrile (RC02495)
Hydrogen cyanide / (2R)-2-Hydroxy-2-methylbutanenitrile (RC02852)

## Pathways
Cyanoamino acid metabolism (map00460)
Biosynthesis of secondary metabolites (map01110)

## Enzymes
aliphatic (R)-hydroxynitrile lyase (EC 4.1.2.46)

## Orthologs
aliphatic (R)-hydroxynitrile lyase (K14577)
